Saccharomyces cerevisiae S288C: enzymatic reactions outside pathways, EC 1.13

Source: YeastPathways

Reactions:
- 1,2-dihydroxy-5-(methylsulfanyl)pent-1-en-3-one + oxygen => H+ + 3-(methylsulfanyl)propanoate + formate + carbon monoxide (EC 1.13.11.53; R146-RXN)
   enzyme: acireductone dioxygenase (Ni2+-requiring), encoded by ADI1 (YMR009W)
- aci-nitroethane + oxygen + FMNH2 => acetaldehyde + nitrite + H2O + FMN + 2 H+ (EC 1.13.12.16; 2-NITROPROPANE-DIOXYGENASE-RXN)
   enzyme: putative nitronate monooxygenase, encoded by YJR149W
- 3-aci-nitropropanoate + oxygen => 3-oxopropanoate + nitrite + [unspecified degradation products] (EC 1.13.12.16; RXN-16322)
   enzyme: putative nitronate monooxygenase, encoded by YJR149W
